Chorismate synthase (gene AROC, UniProt B4RHV8, HMDBP12926); also called CS, 5-enolpyruvylshikimate-3-phosphate phospholyase

Organism: Phenylobacterium zucineum HLK1
EC: 4.2.3.5
Specific function: Catalyzes the anti-1,4-elimination of the C-3 phosphate and the C-6 proR hydrogen from 5-enolpyruvylshikimate-3-phosphate (EPSP) to yield chorismate, which is the branch point compound that serves as the starting substrate for the three terminal pathways of aromatic amino acid biosynthesis. This reaction introduces a second double bond into the aromatic ring system.
Domains: Chorismate_synt (PF01264)

Pathways
Biosynthesis of amino acids (map01230); Biosynthesis of secondary metabolites (map01110); chorismate biosynthesis; Phenylalanine, tyrosine and tryptophan biosynthesis (map00400)

Associated metabolites
D-Erythrose

Gene Ontology
Biological process: cellular amino acid biosynthetic process; aromatic amino acid family biosynthetic process; chorismate biosynthetic process
Molecular function: chorismate synthase activity

References
PMID 18700039